Essential metabolic pathways of S. mutans in rich and defined media
Genomewide Identification of Essential Genes and Fitness Determinants of Streptococcus mutans UA159. Robert C. Shields, et al. mSphere. 2018 Jan-Feb;3(1):e00031-18. PMC5806208, F4

Essential metabolic pathways of S. mutans in rich and defined media. Metabolic pathways essential in both rich and defined media (blue lines), essential only in rich medium (green lines), and essential only in defined medium (red lines) are shown. Shaded areas represent major metabolic processes (e.g., carbohydrate metabolism). We have also highlighted metabolic pathways that become essential in these environments (e.g., acetate metabolism). BCAAs, branched-chain amino acids; TCA, tricarboxylic acid; CoA, coenzyme A; P, phosphate; PPP, pentose phosphate pathway.
